EC 2.5.1.146: 3-geranyl-3-[(Z)-2-isocyanoethenyl]indole synthase

Reaction catalysed:
- 3-[(Z)-2-isocyanoethenyl]-1H-indole + (2E)-geranyl diphosphate = 3-geranyl-3-[(Z)-2-isocyanoethenyl]-1H-indole + diphosphate
Comments:
- The enzyme, characterized from the cyanobacterium Fischerella ambigua UTEX 1903, participates in the biosynthesis of hapalindole-type alkaloids.
Class: Transferases (EC 2.-.-.-) > Transferring alkyl or aryl groups, other than methyl groups (EC 2.5.-.-) > Transferring alkyl or aryl groups, other than methyl groups (EC 2.5.1.-)
Rhea reactions: 3-[(Z)-2-isocyanoethenyl]-1H-indole + (2E)-geranyl diphosphate = 3-geranyl-3-[(Z)-2-isocyanoethenyl]-1H-indole + diphosphate (RHEA:17349)
